(R)-pantothenate biosynthesis in Rhodospirillum rubrum (strain ATCC 11170 / ATH 1.1.1 / DSM 467 / LMG 4362 / NCIMB 8255 / S1)

Class: Cofactor biosynthesis

Sub-pathway: (R)-pantoate from 3-methyl-2-oxobutanoate
Step 1 of 2: 3-methyl-2-oxobutanoate hydroxymethyltransferase, gene panB (Rru_A3321), UniProt Q2RP30, EC 2.1.2.11
  (6R)-5,10-methylene-5,6,7,8-tetrahydrofolate + 3-methyl-2-oxobutanoate + H2O = 2-dehydropantoate + (6S)-5,6,7,8-tetrahydrofolate [RHEA:11824]
  Cofactors: Mg(2+)
  Location: Cytoplasm
  Function: Catalyzes the reversible reaction in which hydroxymethyl group from 5,10-methylenetetrahydrofolate is transferred onto alpha-ketoisovalerate to form ketopantoate.
  Evidence for the pathway: by sequence model

Sub-pathway: (R)-pantothenate from (R)-pantoate and beta-alanine
Step 1 of 1: Pantothenate synthetase, gene panC (Rru_A3320), UniProt Q2RP31, EC 6.3.2.1
  (R)-pantoate + beta-alanine + ATP = (R)-pantothenate + AMP + diphosphate + H(+) [RHEA:10912]
  Location: Cytoplasm
  Function: Catalyzes the condensation of pantoate with beta-alanine in an ATP-dependent reaction via a pantoyl-adenylate intermediate.
  Evidence for the pathway: by sequence model
